ATM signaling upon oxidative stress and double-strand DNA breaks
Reactive oxygen species (ROS) homeostasis and redox regulation in cellular signaling. Paul D. Ray, et al. Cell Signal. ;24(5):981-990. PMC3454471, Fig. 8

Schematic of ATM signaling upon oxidative stress and double-strand DNA breaks. Double-strand DNA breaks mediate the phospho-ATM–Chk2 pathway; however, oxidative stress elicits both the phospho-ATM–LKB1 and the ATM–homodimer pathways (ataxia–telangiectasia mutated (ATM); liver kinase B1 (LKB1); AMP activated protein kinase (AMPK); tuberous sclerosis complex 2 (TSC2); mammalian target of rapamycin complex1 (mTORC1)).
